cyclopropanated keto-meroacid ACP (2 cyclopropane rings) (cpd15966) in ModelSEED biochemistry

formula C71H135N2O8PRS, charge -1, mass 1207.0

BiGG kmeroacidcyc2ACP

Formed in:
- S-Adenosyl-L-methionine + cyclopropanated keto-meroacid ACP (1 cyclopropane ring) <=> S-Adenosyl-homocysteine + H+ + cyclopropanated keto-meroacid ACP (2 cyclopropane rings) (rxn10668)
Consumed in:
- AMP + 2 H+ + cyclopropanated keto-meroacid ACP (2 cyclopropane rings) <=> ACP + cyclopropanated keto-meroacid AMP (2 cyclopropane rings) (rxn10651)